Ligand: idazoxan
Type: synthetic organic

Targets:
1. α2A-adrenoceptor [ADRA2A] (antagonist; pKi 7.2-8.0; human; PMID 35224877)
2. α2B-adrenoceptor [ADRA2B] (antagonist; pKi 6.4-7.6; human; PMID 35224877)
3. α2C-adrenoceptor [ADRA2C] (antagonist; pKi 6.6-7.7; human; PMID 35224877)